FOXO4: innate immunity interactions
Curated in InnateDB. Organism: Homo sapiens.

PDGFRA interacts with FOXO4 (transcriptional regulation). chromatin immunoprecipitation assay, epithelial cell, neuroblastoma cell line, PMID 22411791
Phosphorylation of FOXO4 by AKT1 (phosphorylation reaction; AKT1 as enzyme, FOXO4 as enzyme target). protein kinase assay, PMID 14690436
XPO1 physically interacts with FOXO4 (physical interaction). anti tag coimmunoprecipitation, kidney cell line, PMID 11313479; pull down, PMID 11313479
YWHAZ interacts with FOXO4 (physical association). molecular sieving, PMID 14690436